Organism: Saccharomyces cerevisiae S288C
Source: Saccharomyces Genome Database

Targets (46):
- TIP1 (YBR067C), putative lipase: microarray RNA expression level
- GPX2 (YBR244W), glutathione peroxidase GPX2: microarray RNA expression level
- PHO89 (YBR296C), Pho89p: chromatin immunoprecipitation-chip
- TYC1 (YBR296C-A), Tyc1p: chromatin immunoprecipitation-chip
- MAL33 (YBR297W), transcription factor MAL33: chromatin immunoprecipitation-chip
- LSB5 (YCL034W), Lsb5p: chromatin immunoprecipitation-chip
- GRX1 (YCL035C), dithiol glutaredoxin GRX1: chromatin immunoprecipitation-chip
- HSP30 (YCR021C), Hsp30p: microarray RNA expression level
- PHM6 (YDR281C), Phm6p: chromatin immunoprecipitation-chip
- APT2 (YDR441C), adenine phosphoribosyltransferase APT2: chromatin immunoprecipitation-chip
- IRC22 (YEL001C), Irc22p: chromatin immunoprecipitation-chip
- MNN1 (YER001W), alpha-1,3-mannosyltransferase MNN1: chromatin immunoprecipitation-chip
- BCK2 (YER167W), Bck2p: microarray RNA expression level
- SEH1 (YGL100W), Seh1p: microarray RNA expression level
- YGR045C, uncharacterized protein: microarray RNA expression level
- TPO2 (YGR138C), spermine transporter: microarray RNA expression level
- PUP2 (YGR253C), proteasome core particle subunit alpha 5: chromatin immunoprecipitation-chip
- ENO1 (YGR254W), phosphopyruvate hydratase ENO1: chromatin immunoprecipitation-chip
- RPS20 (YHL015W), 40S ribosomal protein uS10 RPS20: microarray RNA expression level
- SPL2 (YHR136C), Spl2p: chromatin immunoprecipitation-chip
- ARO9 (YHR137W), aromatic-amino-acid:2-oxoglutarate transaminase: chromatin immunoprecipitation-chip
- GAT4 (YIR013C), Gat4p: microarray RNA expression level
- PHO86 (YJL117W), Pho86p: chromatin immunoprecipitation-chip
- APS2 (YJR058C), Aps2p: chromatin immunoprecipitation-chip
- PTK2 (YJR059W), protein kinase PTK2: chromatin immunoprecipitation-chip
- NCW2 (YLR194C), Ncw2p: microarray RNA expression level
- PDR8 (YLR266C), Pdr8p: chromatin immunoprecipitation-chip
- BOP2 (YLR267W), Bop2p: chromatin immunoprecipitation-chip
- GTR1 (YML121W), Rag GTPase GTR1: chromatin immunoprecipitation-chip
- PHO84 (YML123C), phosphate transporter PHO84: chromatin immunoprecipitation-chip
- SNZ1 (YMR096W), pyridoxine biosynthesis protein SNZ1: microarray RNA expression level
- YMR316C-A, uncharacterized protein: microarray RNA expression level
- DIA1 (YMR316W), Dia1p: microarray RNA expression level
- YNL034W, uncharacterized protein: microarray RNA expression level
- TOS6 (YNL300W), Tos6p: microarray RNA expression level
- NOG2 (YNR053C), putative GTPase NOG2: microarray RNA expression level
- YOL014W, uncharacterized protein: microarray RNA expression level
- CMK2 (YOL016C), calmodulin-dependent protein kinase CMK2: microarray RNA expression level
- PFK27 (YOL136C), 6-phosphofructo-2-kinase: chromatin immunoprecipitation-chip
- RCN2 (YOR220W), Rcn2p: microarray RNA expression level
- FIT2 (YOR382W), Fit2p: microarray RNA expression level
- FIT3 (YOR383C), Fit3p: microarray RNA expression level
- YOR385W, uncharacterized protein: microarray RNA expression level
- CIP1 (YPL014W), Cip1p: microarray RNA expression level
- CTF19 (YPL018W), Ctf19p: chromatin immunoprecipitation-chip
- VTC3 (YPL019C), vacuolar transporter chaperone: chromatin immunoprecipitation-chip

Regulator: PHO4
Regulator gene: YFR034C, phosphate-sensing transcription factor PHO4
